Pathway figure: Hedgehog signaling pathway
Paper: Novel Medical Strategies Combating Nonmelanoma Skin Cancer. Prasan R Bhandari, et al. Indian J Dermatol. 2014 Nov-Dec;59(6):531-546. PMC4248487, F3
Text mining of the figure suggests these Homo sapiens genes: SMO, GLI1, PTCH1, SHH
